Relations of Homo sapiens MRPL46 in Comparative Toxicogenomics Database, through Pathway Commons
Pathway Commons computed the links between genes from records about chemicals. Many just mean that two genes share a chemical or a treatment in the cited papers.

MRPL46 has its expression controlled by PPARA [PMID 19710929].
MRPL46 is affected by (-)-epigallocatechin 3-gallate [PMID 22079256]; 4,4'-sulfonyldiphenol [PMID 31945527]; CGP 52608 [PMID 28238834]; Lactic Acid [PMID 30851411]; N(alpha)-methyl-L-tryptophan [PMID 31054353]; Resveratrol [PMID 23557933]; acetylsalicylic acid [PMID 15928584]; aflatoxin B1 [PMID 27153756]; aristolochic acid A [PMID 33212167]; copper(II) sulfate [PMID 19549813]; cyclosporin A [PMID 25562108]; dicrotophos [PMID 28302478]; ivermectin [PMID 32959892]; lipopolysaccharide [PMID 31059760]; paracetamol [PMID 21420995, 25704631, 31059760]; perfluorooctanoic acid [PMID 26879310]; pirinixic acid [PMID 19710929]; potassium chromate [PMID 22079256]; sodium arsenite [PMID 33939924]; sunitinib [PMID 31533062]; trichostatin A [PMID 28542535]; valproic acid [PMID 25979313, 29154799].
MRPL46 is in a complex with CAPRIN1; RORA.